Ap3b1: innate immunity interactions
Curated in InnateDB. Organism: Mus musculus.

Eed physically associates with Ap3b1 (physical association). coimmunoprecipitation, stem cell, embryo, PMID 24457600